Pathway figure: Systematic Analysis of Genetic and Pathway Determinants of Eribulin Sensitivity across 100 Human Cancer Cell Lines from the Cancer Cell Line Encyclopedia (CCLE)
Paper: PMC9496846
Automatic matches of the figure's words to Homo sapiens gene names (unchecked): MAX, VAPA, CFTR, ESR2, PCNA, ARRB1, CUL3, EGF, EP300, MAP2K3, TCF12, SMC3, TUBB, KRT10, EBF1, SYK, CBL, APP, HNRNPL, CTCF, MYC, YWHAE, YWHAZ, XPOT, EGFR
